# KCNJ3
Organism: Homo sapiens

Complexes listed under this subunit:
- KCNJ5/KCNJ3: KCNJ5, KCNJ3 [ComplexPortal, SIGNOR, hu.MAP2; PMID 9765280, 19703462, 9478984, 14755292]